Organism: Fusobacterium nucleatum subsp. nucleatum (strain ATCC 25586 / DSM 15643 / BCRC 10681 / CIP 101130 / JCM 8532 / KCTC 2640 / LMG 13131 / VPI 4355)

Sub-pathway: GMP from XMP (L-Gln route)
Step 1 of 1: GMP synthase [glutamine-hydrolyzing], gene guaA (FN1444), UniProt Q8RDR4, EC 6.3.5.2
  XMP + L-glutamine + ATP + H2O = GMP + L-glutamate + AMP + diphosphate + 2 H(+) [RHEA:11680]
  Function: Catalyzes the synthesis of GMP from XMP.
  Evidence for the pathway: by sequence model

Pathway: GMP biosynthesis (purine metabolism) in Fusobacterium nucleatum subsp. nucleatum (strain ATCC 25586 / DSM 15643 / BCRC 10681 / CIP 101130 / JCM 8532 / KCTC 2640 / LMG 13131 / VPI 4355).
